Ortholog: death-inducer obliterator 1
KEGG ortholog K29203
Symbol: DIDO1
